MNXR170778: reaction in the MetaNetX namespace

Reaction: retinal (MNXM1105989) + O2 (MNXM735438) + H2O (WATER) = retinoate (MNXM1364380) + H(+) (MNXM1) + H2O2 (MNXM732620)
Mass and charge balanced.
Compounds:
- retinal (MNXM1105989; chebi:15035), C20H28O, charge 0, SMILES CC(C=CC=C(C)C=CC1=C(C)CCCC1(C)C)=CC=O
- O2 (MNXM735438; chebi:15379), O2, charge 0, SMILES O=O
- H2O (WATER; mnx:WATER), H2O, charge 0, SMILES [H]O[H]
- retinoate (MNXM1364380; chebi:15036), C20H27O2, charge -1, SMILES CC(C=CC1=C(C)CCCC1(C)C)=CC=CC(C)=CC(=O)[O-]
- H(+) (MNXM1; mnx:PROTON), H, charge 1, SMILES [H+]
- H2O2 (MNXM732620; chebi:16240), H2O2, charge 0, SMILES [H]OO[H]

The same reaction in each source database:
- Rhea 56736: retinal + O2 + H2O = retinoate + H2O2 + H(+)
